Pathway figure: MSH biosynthesis and regulation in actinomycetes
Paper: Microorganisms: A Potential Source of Bioactive Molecules for Antioxidant Applications. Alka Rani, et al. Molecules. 2021 Feb;26(4):1142. PMC7924645, Figure 2
Possible Homo sapiens genes, matched automatically to the figure's text: INS, HLA-DRB1, MTR

Caption: MSH biosynthesis and regulation in actinomycetes. Synthesis of MSH is catalyzed by five enzymes, including MshA, MshA2, MshB, MshC, and MshD. 1) Under Reactive Oxygen Species (ROS), MSH is oxidized to MSSM, which is further reduced by Mtr. 2) S-mycothiolation and protein regeneration occur via Mrx1 (mycoredoxin 1) /MSH/Mtr and thioredoxin/Thioredoxin reductase (Trx /TrxR) pathway. 3) Arsenate reductases CgArsC1/CgArsC2 along with MSH and Mrx1 reduced As (V) to As (III), which is exported through ABC transporter. 4) MSH acts as thiol cofactor for alcohol dehydrogenase MscR and formaldehyde dehydrogenase AdhE and is involved in NO and formaldehyde detoxification. 5) Mycothiol amidase (Mca) and mycothiol-S-transferases are involved in ROS and xenobiotic detoxification.
